thiamine phosphate synthase
Rhea reaction RHEA:22328 (part 1 of 2)

Enzyme classification: EC 2.5.1.3, thiamine phosphate synthase
Equation: 4-methyl-5-(2-phosphooxyethyl)-thiazole + 4-amino-2-methyl-5-(diphosphooxymethyl)pyrimidine + H(+) = thiamine phosphate + diphosphate
Left side:
- 4-methyl-5-(2-phosphooxyethyl)-thiazole [4-methyl-5-(2-phosphonatooxyethyl)thiazole(2−)]: CHEBI:58296; formula C6H8NO4PS, charge -2; SMILES Cc1ncsc1CCOP(=O)([O-])[O-]
- 4-amino-2-methyl-5-(diphosphooxymethyl)pyrimidine [4-amino-2-methyl-5-diphosphonatooxymethylpyrimidine(3−)]: CHEBI:57841; formula C6H8N3O7P2, charge -3; SMILES Cc1ncc(COP(=O)([O-])OP(=O)([O-])[O-])c(N)n1
- H(+) [hydron]: CHEBI:15378; formula H, charge 1; SMILES [H+]
Right side:
- thiamine phosphate [thiamine(1+) monophosphate(2−)]: CHEBI:37575; formula C12H16N4O4PS, charge -1; SMILES Cc1ncc(C[n+]2csc(CCOP(=O)([O-])[O-])c2C)c(N)n1
- diphosphate [diphosphate(3−)]: CHEBI:33019; formula HO7P2, charge -3; SMILES O=P([O-])([O-])OP(=O)([O-])O
Reaction SMILES (left to right): CC1=C(CCOP(=O)([O-])[O-])SC=N1.CC1=NC(N)=C(COP(=O)([O-])OP(=O)([O-])[O-])C=N1.[H+]>>CC1=NC(N)=C(C[N+]2=CSC(CCOP(=O)([O-])[O-])=C2C)C=N1.O=P([O-])([O-])OP(=O)([O-])O
Status: approved, chemically balanced.
Gene Ontology function: GO:0004789 thiamine-phosphate diphosphorylase activity
Cross-references: EcoCyc THI-P-SYN-RXN; MetaCyc THI-P-SYN-RXN; KEGG R03223

Enzymes curated in Swiss-Prot (346 proteins, 341 organisms):
- Arabidopsis thaliana (Mouse-ear cress): TH1, Thiamine biosynthetic bifunctional enzyme TH1, chloroplastic (Q5M731; experimental; PMID:16666289)
- Bacillus subtilis (strain 168): thiE, Thiamine-phosphate synthase (P39594; experimental; PMID:9139923)
- Brassica napus (Rape): BTH1, Thiamine biosynthetic bifunctional enzyme BTH1, chloroplastic (O48881; experimental; PMID:9700068)
- Escherichia coli (strain K12): thiE, Thiamine-phosphate synthase (P30137; experimental)
- Mycobacterium tuberculosis (strain ATCC 25618 / H37Rv): thiE, Thiamine-phosphate synthase (P9WG75; experimental; PMID:21818324)
- Thermotoga maritima (strain ATCC 43589 / DSM 3109 / JCM 10099 / NBRC 100826 / MSB8): thiDN, Bifunctional thiamine biosynthesis protein ThiDN (Q9WZP7; experimental; PMID:12794638)
- Acidithiobacillus ferrooxidans (strain ATCC 23270 / DSM 14882 / CIP 104768 / NCIMB 8455) (Ferrobacillus ferrooxidans (strain ATCC 23270)): thiE, Thiamine-phosphate synthase (B7JBI2; by sequence model)
- Acidithiobacillus ferrooxidans (strain ATCC 53993 / BNL-5-31) (Leptospirillum ferrooxidans (ATCC 53993)): thiE, Thiamine-phosphate synthase (B5ERP0; by sequence model)
- Acidothermus cellulolyticus (strain ATCC 43068 / DSM 8971 / 11B): thiE, Thiamine-phosphate synthase (A0LTK3; by sequence model)
- Actinobacillus pleuropneumoniae serotype 7 (strain AP76): thiE, Thiamine-phosphate synthase (B3GX82; by sequence model)
- Actinobacillus succinogenes (strain ATCC 55618 / DSM 22257 / CCUG 43843 / 130Z): thiE, Thiamine-phosphate synthase (A6VPG9; by sequence model)
- Agrobacterium fabrum (strain C58 / ATCC 33970) (Agrobacterium tumefaciens (strain C58)): thiE, Thiamine-phosphate synthase (Q8UAS8; by sequence model)
- Albidiferax ferrireducens (strain ATCC BAA-621 / DSM 15236 / T118) (Rhodoferax ferrireducens): thiE, Thiamine-phosphate synthase (Q21VL5; by sequence model)
- Alcanivorax borkumensis (strain ATCC 700651 / DSM 11573 / NCIMB 13689 / SK2): thiE, Thiamine-phosphate synthase (Q0VSP5; by sequence model)
- Alkaliphilus metalliredigens (strain QYMF): thiE, Thiamine-phosphate synthase (A6TMN5; by sequence model)
- Alkaliphilus oremlandii (strain OhILAs) (Clostridium oremlandii (strain OhILAs)): thiE, Thiamine-phosphate synthase (A8MK92; by sequence model)
- Anaeromyxobacter dehalogenans (strain 2CP-C): thiE, Thiamine-phosphate synthase (Q2IM25; by sequence model)
- Anoxybacillus flavithermus (strain DSM 21510 / WK1): thiE, Thiamine-phosphate synthase (B7GKQ8; by sequence model)
- Aquifex aeolicus (strain VF5): thiE1, Thiamine-phosphate synthase 1 (O66833; by sequence model); thiE2, Putative thiamine-phosphate synthase 2 (O67378)
- Archaeoglobus fulgidus (strain ATCC 49558 / DSM 4304 / JCM 9628 / NBRC 100126 / VC-16): thiE, Thiamine-phosphate synthase (O28205; by sequence model)
- Aromatoleum aromaticum (strain DSM 19018 / LMG 30748 / EbN1) (Azoarcus sp. (strain EbN1)): thiE, Thiamine-phosphate synthase (Q5P6J5; by sequence model)
- Arthrobacter sp. (strain FB24): thiE, Thiamine-phosphate synthase (A0JYP1; by sequence model)
- Azoarcus olearius: thiE, Thiamine-phosphate synthase (A1KB60; by sequence model)
- Azorhizobium caulinodans (strain ATCC 43989 / DSM 5975 / JCM 20966 / LMG 6465 / NBRC 14845 / NCIMB 13405 / ORS 571): thiE, Thiamine-phosphate synthase (A8IGE6; by sequence model)
- Azotobacter vinelandii (strain DJ / ATCC BAA-1303): thiE, Thiamine-phosphate synthase (C1DMY6; by sequence model)
- Bacillus anthracis: thiE, Thiamine-phosphate synthase (Q81Z95; by sequence model)
- Bacillus anthracis (strain A0248): thiE, Thiamine-phosphate synthase (C3PBW1; by sequence model)
- Bacillus anthracis (strain CDC 684 / NRRL 3495): thiE, Thiamine-phosphate synthase (C3L627; by sequence model)
- Bacillus cereus (strain 03BB102): thiE, Thiamine-phosphate synthase (C1EVE6; by sequence model)
- Bacillus cereus (strain AH187): thiE, Thiamine-phosphate synthase (B7HT70; by sequence model)
- Bacillus cereus (strain AH820): thiE, Thiamine-phosphate synthase (B7JN72; by sequence model)
- Bacillus cereus (strain ATCC 10987 / NRS 248): thiE, Thiamine-phosphate synthase (P61410; by sequence model)
- Bacillus cereus (strain ATCC 14579 / DSM 31 / CCUG 7414 / JCM 2152 / NBRC 15305 / NCIMB 9373 / NCTC 2599 / NRRL B-3711): thiE, Thiamine-phosphate synthase (Q81IG8; by sequence model)
- Bacillus cereus (strain B4264): thiE, Thiamine-phosphate synthase (B7H7H5; by sequence model)
- Bacillus cereus (strain Q1): thiE, Thiamine-phosphate synthase (B9J2L5; by sequence model)
- Bacillus cereus (strain ZK / E33L): thiE, Thiamine-phosphate synthase (Q63GK3; by sequence model)
- Bacillus cytotoxicus (strain DSM 22905 / CIP 110041 / 391-98 / NVH 391-98): thiE, Thiamine-phosphate synthase (A7GKR4; by sequence model)
- Bacillus licheniformis (strain ATCC 14580 / DSM 13 / JCM 2505 / CCUG 7422 / NBRC 12200 / NCIMB 9375 / NCTC 10341 / NRRL NRS-1264 / Gibson 46): thiE, Thiamine-phosphate synthase (Q65DK0; by sequence model)
- Bacillus mycoides (strain KBAB4) (Bacillus weihenstephanensis): thiE, Thiamine-phosphate synthase (A9VRN4; by sequence model)
- Bacillus pumilus (strain SAFR-032): thiE, Thiamine-phosphate synthase (A8FIR6; by sequence model)
- Bacillus thuringiensis (strain Al Hakam): thiE, Thiamine-phosphate synthase (A0R981; by sequence model)
- Bacillus thuringiensis subsp. konkukian (strain 97-27): thiE, Thiamine-phosphate synthase (Q6HP17; by sequence model)
- Bacillus velezensis (strain DSM 23117 / BGSC 10A6 / LMG 26770 / FZB42) (Bacillus amyloliquefaciens subsp. plantarum): thiE, Thiamine-phosphate synthase (A7ZA58; by sequence model)
- Bacteroides fragilis (strain ATCC 25285 / DSM 2151 / CCUG 4856 / JCM 11019 / LMG 10263 / NCTC 9343 / Onslow / VPI 2553 / EN-2): thiE, Thiamine-phosphate synthase (Q5LCA7; by sequence model)
- Bacteroides fragilis (strain YCH46): thiE, Thiamine-phosphate synthase (Q64TA1; by sequence model)
- Bacteroides thetaiotaomicron (strain ATCC 29148 / DSM 2079 / JCM 5827 / CCUG 10774 / NCTC 10582 / VPI-5482 / E50): thiE, Thiamine-phosphate synthase (Q8AA13; by sequence model)
- Bifidobacterium longum (strain NCC 2705): thiE/thiC, Thiamine biosynthesis bifunctional protein ThiEC (Q8G7X1; by similarity)
- Bordetella avium (strain 197N): thiE, Thiamine-phosphate synthase (Q2KUS6; by sequence model)
- Bordetella bronchiseptica (strain ATCC BAA-588 / NCTC 13252 / RB50) (Alcaligenes bronchisepticus): thiE, Thiamine-phosphate synthase (Q7WF72; by sequence model)
- Bordetella parapertussis (strain 12822 / ATCC BAA-587 / NCTC 13253): thiE, Thiamine-phosphate synthase (Q7W3U2; by sequence model)
- Bordetella pertussis (strain Tohama I / ATCC BAA-589 / NCTC 13251): thiE, Thiamine-phosphate synthase (Q7W049; by sequence model)
- Caldanaerobacter subterraneus subsp. tengcongensis (strain DSM 15242 / JCM 11007 / NBRC 100824 / MB4) (Thermoanaerobacter tengcongensis): thiE, Thiamine-phosphate synthase (Q8R806; by sequence model)
- Caldicellulosiruptor bescii (strain ATCC BAA-1888 / DSM 6725 / KCTC 15123 / Z-1320) (Anaerocellum thermophilum): thiE, Thiamine-phosphate synthase (B9MN52; by sequence model)
- Caldicellulosiruptor saccharolyticus (strain ATCC 43494 / DSM 8903 / Tp8T 6331): thiE, Thiamine-phosphate synthase (A4XG66; by sequence model)
- Caldivirga maquilingensis (strain ATCC 700844 / DSM 13496 / JCM 10307 / IC-167): thiE, Thiamine-phosphate synthase (A8M9N4; by sequence model)
- Campylobacter jejuni (strain RM1221): thiE, Thiamine-phosphate synthase (Q5HU23; by sequence model)
- Campylobacter jejuni subsp. jejuni serotype O:2 (strain ATCC 700819 / NCTC 11168): thiE, Thiamine-phosphate synthase (Q9PNL3; by sequence model)
- Campylobacter jejuni subsp. jejuni serotype O:23/36 (strain 81-176): thiE, Thiamine-phosphate synthase (A1W068; by sequence model)
- Campylobacter jejuni subsp. jejuni serotype O:6 (strain 81116 / NCTC 11828): thiE, Thiamine-phosphate synthase (A8FMD4; by sequence model)
- Caulobacter sp. (strain K31): thiE, Thiamine-phosphate synthase (B0SUK3; by sequence model)
- Chlamydia abortus (strain DSM 27085 / S26/3) (Chlamydophila abortus): thiE, Thiamine-phosphate synthase (Q5L6R5; by sequence model)
- Chlamydia caviae (strain ATCC VR-813 / DSM 19441 / 03DC25 / GPIC) (Chlamydophila caviae): thiE, Thiamine-phosphate synthase (Q824E9; by sequence model)
- Chlorobaculum parvum (strain DSM 263 / NCIMB 8327) (Chlorobium vibrioforme subsp. thiosulfatophilum): thiE, Thiamine-phosphate synthase (B3QNM2; by sequence model)
- Chlorobaculum tepidum (strain ATCC 49652 / DSM 12025 / NBRC 103806 / TLS) (Chlorobium tepidum): thiE, Thiamine-phosphate synthase (Q8KD79; by sequence model)
- Chlorobium limicola (strain DSM 245 / NBRC 103803 / 6330): thiE, Thiamine-phosphate synthase (B3ED41; by sequence model)
- Chlorobium luteolum (strain DSM 273 / BCRC 81028 / 2530) (Pelodictyon luteolum): thiE, Thiamine-phosphate synthase (Q3B4B1; by sequence model)
- Chlorobium phaeobacteroides (strain DSM 266 / SMG 266 / 2430): thiE, Thiamine-phosphate synthase (A1BGM7; by sequence model)
- Chlorobium phaeovibrioides (strain DSM 265 / 1930) (Prosthecochloris vibrioformis (strain DSM 265)): thiE, Thiamine-phosphate synthase (A4SEP8; by sequence model)
- Chloroflexus aurantiacus (strain ATCC 29366 / DSM 635 / J-10-fl): thiE, Thiamine-phosphate synthase (A9WDL8; by sequence model)
- Chromobacterium violaceum (strain ATCC 12472 / DSM 30191 / JCM 1249 / CCUG 213 / NBRC 12614 / NCIMB 9131 / NCTC 9757 / MK): thiE, Thiamine-phosphate synthase (Q7P1R3; by sequence model)
- Citrobacter koseri (strain ATCC BAA-895 / CDC 4225-83 / SGSC4696): thiE, Thiamine-phosphate synthase (A8AKT0; by sequence model)
- Clostridioides difficile (strain 630) (Peptoclostridium difficile): thiE, Thiamine-phosphate synthase (Q186F8; by sequence model)
- Clostridium acetobutylicum (strain ATCC 824 / DSM 792 / JCM 1419 / IAM 19013 / LMG 5710 / NBRC 13948 / NRRL B-527 / VKM B-1787 / 2291 / W): thiE, Thiamine-phosphate synthase (Q97LQ9; by sequence model)
- Clostridium beijerinckii (strain ATCC 51743 / NCIMB 8052) (Clostridium acetobutylicum): thiE, Thiamine-phosphate synthase (A6M1W6; by sequence model)
- Clostridium botulinum (strain 657 / Type Ba4): thiE, Thiamine-phosphate synthase (C3L061; by sequence model)
- Clostridium botulinum (strain ATCC 19397 / Type A): thiE, Thiamine-phosphate synthase (A7FPT0; by sequence model)
- Clostridium botulinum (strain Alaska E43 / Type E3): thiE, Thiamine-phosphate synthase (B2UY65; by sequence model)
- Clostridium botulinum (strain Eklund 17B / Type B): thiE, Thiamine-phosphate synthase (B2TQ13; by sequence model)
- Clostridium botulinum (strain Hall / ATCC 3502 / NCTC 13319 / Type A): thiE, Thiamine-phosphate synthase (A5HYZ3; by sequence model)
- Clostridium botulinum (strain Kyoto / Type A2): thiE, Thiamine-phosphate synthase (C1FSC1; by sequence model)
- Clostridium botulinum (strain Langeland / NCTC 10281 / Type F): thiE, Thiamine-phosphate synthase (A7GAL0; by sequence model)
- Clostridium botulinum (strain Loch Maree / Type A3): thiE, Thiamine-phosphate synthase (B1KV12; by sequence model)
- Clostridium botulinum (strain Okra / Type B1): thiE, Thiamine-phosphate synthase (B1IEG6; by sequence model)
- Clostridium novyi (strain NT): thiE, Thiamine-phosphate synthase (A0Q2A0; by sequence model)
- Clostridium perfringens (strain 13 / Type A): thiE, Thiamine-phosphate synthase (Q8XKQ8; by sequence model)
- Clostridium perfringens (strain ATCC 13124 / DSM 756 / JCM 1290 / NCIMB 6125 / NCTC 8237 / Type A): thiE, Thiamine-phosphate synthase (Q0TQV4; by sequence model)
- Clostridium perfringens (strain SM101 / Type A): thiE, Thiamine-phosphate synthase (Q0STA1; by sequence model)
- Clostridium tetani (strain Massachusetts / E88): thiE, Thiamine-phosphate synthase (Q893R0; by sequence model)
- Coprothermobacter proteolyticus (strain ATCC 35245 / DSM 5265 / OCM 4 / BT): thiE, Thiamine-phosphate synthase (B5Y6I1; by sequence model)
- Corynebacterium efficiens (strain DSM 44549 / YS-314 / AJ 12310 / JCM 11189 / NBRC 100395): thiE, Thiamine-phosphate synthase (Q8FP55; by sequence model); thiED, Thiamine biosynthesis multifunctional protein ThiED (Q8FTH8; by similarity)
- Corynebacterium glutamicum (strain ATCC 13032 / DSM 20300 / JCM 1318 / BCRC 11384 / CCUG 27702 / LMG 3730 / NBRC 12168 / NCIMB 10025 / NRRL B-2784 / 534): theD, Thiamine biosynthesis multifunctional protein ThiED (Q8NQH1; by similarity)
- Corynebacterium jeikeium (strain K411): thiE, Thiamine-phosphate synthase (Q4JVZ1; by sequence model)
- Cronobacter sakazakii (strain ATCC BAA-894) (Enterobacter sakazakii): thiE, Thiamine-phosphate synthase (A7MJ80; by sequence model)
- Dechloromonas aromatica (strain RCB): thiE, Thiamine-phosphate synthase (Q478V2; by sequence model)
- Deinococcus geothermalis (strain DSM 11300 / CIP 105573 / AG-3a): thiE, Thiamine-phosphate synthase (Q1IX16; by sequence model)
- Deinococcus radiodurans (strain ATCC 13939 / DSM 20539 / JCM 16871 / CCUG 27074 / LMG 4051 / NBRC 15346 / NCIMB 9279 / VKM B-1422 / R1): thiE, Thiamine-phosphate synthase (Q9RYX9; by sequence model)
- Desulfitobacterium hafniense (strain DSM 10664 / DCB-2): thiE, Thiamine-phosphate synthase (B8FUD4; by sequence model)
- Desulfitobacterium hafniense (strain Y51): thiE, Thiamine-phosphate synthase (Q24XQ0; by sequence model)
- Dictyoglomus thermophilum (strain ATCC 35947 / DSM 3960 / H-6-12): thiE, Thiamine-phosphate synthase (B5YA97; by sequence model)
- Dictyoglomus turgidum (strain DSM 6724 / Z-1310): thiE, Thiamine-phosphate synthase (B8E358; by sequence model)
- Ectopseudomonas mendocina (strain ymp) (Pseudomonas mendocina): thiE, Thiamine-phosphate synthase (A4XYV5; by sequence model)
- Enterobacter sp. (strain 638): thiE, Thiamine-phosphate synthase (A4W5B6; by sequence model)
- Enterococcus faecalis (strain ATCC 700802 / V583): thiE, Thiamine-phosphate synthase (Q830K5; by sequence model)
- Erythrobacter litoralis (strain HTCC2594): thiE, Thiamine-phosphate synthase (Q2NB00; by sequence model)
- Escherichia coli (strain ATCC 8739 / DSM 1576 / NBRC 3972 / NCIMB 8545 / WDCM 00012 / Crooks): thiE, Thiamine-phosphate synthase (B1IUQ4; by sequence model)
- Escherichia coli (strain SE11): thiE, Thiamine-phosphate synthase (B6I5K4; by sequence model)
- Escherichia coli (strain UTI89 / UPEC): thiE, Thiamine-phosphate synthase (Q1R5V9; by sequence model)
- Escherichia coli O139:H28 (strain E24377A / ETEC): thiE, Thiamine-phosphate synthase (A7ZUK8; by sequence model)
- Escherichia coli O157:H7: thiE, Thiamine-phosphate synthase (Q8X6Y0; by sequence model)
- Escherichia coli O157:H7 (strain EC4115 / EHEC): thiE, Thiamine-phosphate synthase (B5Z089; by sequence model)
- Escherichia coli O1:K1 / APEC: thiE, Thiamine-phosphate synthase (A1AIG4; by sequence model)
- Escherichia coli O6:H1 (strain CFT073 / ATCC 700928 / UPEC): thiE, Thiamine-phosphate synthase (Q8FB78; by sequence model)
- Escherichia coli O6:K15:H31 (strain 536 / UPEC): thiE, Thiamine-phosphate synthase (Q0TA72; by sequence model)
- Escherichia coli O9:H4 (strain HS): thiE, Thiamine-phosphate synthase (A8A793; by sequence model)
- Flavobacterium johnsoniae (strain ATCC 17061 / DSM 2064 / JCM 8514 / BCRC 14874 / CCUG 350202 / NBRC 14942 / NCIMB 11054 / UW101) (Cytophaga johnsonae): thiE, Thiamine-phosphate synthase (A5FJJ1; by sequence model)
- Flavobacterium psychrophilum (strain ATCC 49511 / DSM 21280 / CIP 103535 / JIP02/86): thiE, Thiamine-phosphate synthase (A6GWR9; by sequence model)
- Fusobacterium nucleatum subsp. nucleatum (strain ATCC 25586 / DSM 15643 / BCRC 10681 / CIP 101130 / JCM 8532 / KCTC 2640 / LMG 13131 / VPI 4355): thiE, Thiamine-phosphate synthase (Q8RI59; by sequence model)
- Geobacillus kaustophilus (strain HTA426): thiE, Thiamine-phosphate synthase (Q5KZU0; by sequence model)
- Geobacillus thermodenitrificans (strain NG80-2): thiE, Thiamine-phosphate synthase (A4IN28; by sequence model)
- Geobacter sulfurreducens (strain ATCC 51573 / DSM 12127 / PCA): thiE, Putative thiamine-phosphate synthase (P61411); thiDE, Thiamine biosynthesis bifunctional protein ThiED (P61422; by similarity)
- Gloeobacter violaceus (strain ATCC 29082 / PCC 7421): thiE, Thiamine-phosphate synthase (Q7NNK8; by sequence model)
- Haemophilus influenzae (strain 86-028NP): thiE, Thiamine-phosphate synthase (Q4QNC6; by sequence model)
- Haemophilus influenzae (strain ATCC 51907 / DSM 11121 / KW20 / Rd): thiE, Thiamine-phosphate synthase (P71350; by sequence model)
- Haemophilus influenzae (strain PittEE): thiE, Thiamine-phosphate synthase (A5UA71; by sequence model)
- Haemophilus influenzae (strain PittGG): thiE, Thiamine-phosphate synthase (A5UGT0; by sequence model)
- Halalkalibacterium halodurans (strain ATCC BAA-125 / DSM 18197 / FERM 7344 / JCM 9153 / C-125) (Bacillus halodurans): thiE, Thiamine-phosphate synthase (Q9KCY8; by sequence model)
- Haloarcula marismortui (strain ATCC 43049 / DSM 3752 / JCM 8966 / VKM B-1809) (Halobacterium marismortui): thiE, Thiamine-phosphate synthase (Q5V0G6; by sequence model)
- Haloquadratum walsbyi (strain DSM 16790 / HBSQ001): thiE, Thiamine-phosphate synthase (Q18GX9; by sequence model)
- Halorhodospira halophila (strain DSM 244 / SL1) (Ectothiorhodospira halophila (strain DSM 244 / SL1)): thiE, Thiamine-phosphate synthase (A1WYL4; by sequence model)
- Helicobacter pylori (strain ATCC 700392 / 26695) (Campylobacter pylori): thiE, Thiamine-phosphate synthase (O25514; by sequence model)
- Helicobacter pylori (strain HPAG1): thiE, Thiamine-phosphate synthase (Q1CT27; by sequence model)
- Helicobacter pylori (strain J99 / ATCC 700824) (Campylobacter pylori J99): thiE, Thiamine-phosphate synthase (Q9ZL01; by sequence model)
- Helicobacter pylori (strain Shi470): thiE, Thiamine-phosphate synthase (B2USY5; by sequence model)
- Herpetosiphon aurantiacus (strain ATCC 23779 / DSM 785 / 114-95): thiE, Thiamine-phosphate synthase (A9AZD9; by sequence model)
- Histophilus somni (strain 129Pt) (Haemophilus somnus): thiE, Thiamine-phosphate synthase (Q0I131; by sequence model)
- Hydrogenobaculum sp. (strain Y04AAS1): thiE, Thiamine-phosphate synthase (B4U6B2; by sequence model)
- Hyphomonas neptunium (strain ATCC 15444): thiE, Thiamine-phosphate synthase (Q0BXD3; by sequence model)
- Janthinobacterium sp. (strain Marseille) (Minibacterium massiliensis): thiE, Thiamine-phosphate synthase (A6SUR1; by sequence model)
- Kineococcus radiotolerans (strain ATCC BAA-149 / DSM 14245 / SRS30216): thiE, Thiamine-phosphate synthase (A6W6A2; by sequence model)
- Klebsiella pneumoniae subsp. pneumoniae (strain ATCC 700721 / MGH 78578): thiE, Thiamine-phosphate synthase (A6TGQ0; by sequence model)
- Koribacter versatilis (strain Ellin345): thiE, Thiamine-phosphate synthase (Q1ILG3; by sequence model)
- Lacticaseibacillus casei (strain BL23) (Lactobacillus casei): thiE, Thiamine-phosphate synthase (B3W783; by sequence model)
- Lacticaseibacillus paracasei (strain ATCC 334 / BCRC 17002 / CCUG 31169 / CIP 107868 / KCTC 3260 / NRRL B-441) (Lactobacillus paracasei): thiE, Thiamine-phosphate synthase (Q03CB2; by sequence model)
- Lactiplantibacillus plantarum (strain ATCC BAA-793 / NCIMB 8826 / WCFS1) (Lactobacillus plantarum): thiE, Thiamine-phosphate synthase (Q890C0; by sequence model)
- Lactococcus lactis subsp. cremoris (strain MG1363): thiE, Thiamine-phosphate synthase (A2RKJ7; by sequence model)
- Lactococcus lactis subsp. cremoris (strain SK11): thiE, Thiamine-phosphate synthase (Q02YS6; by sequence model)
- Lactococcus lactis subsp. lactis (strain IL1403) (Streptococcus lactis): thiE, Thiamine-phosphate synthase (Q9CG48; by sequence model)
- Laribacter hongkongensis (strain HLHK9): thiE, Thiamine-phosphate synthase (C1DCM3; by sequence model)
- Latilactobacillus sakei subsp. sakei (strain 23K) (Lactobacillus sakei subsp. sakei): thiE, Thiamine-phosphate synthase (Q38ZM1; by sequence model)
- Lawsonia intracellularis (strain PHE/MN1-00): thiE, Thiamine-phosphate synthase (Q1MRJ6; by sequence model)
- Leptospira biflexa serovar Patoc (strain Patoc 1 / ATCC 23582 / Paris): thiE, Thiamine-phosphate synthase (B0SMR9; by sequence model)
- Leptospira biflexa serovar Patoc (strain Patoc 1 / Ames): thiE, Thiamine-phosphate synthase (B0SE83; by sequence model)
- Leuconostoc citreum (strain KM20): thiE, Thiamine-phosphate synthase (B1MX63; by sequence model)
- Levilactobacillus brevis (strain ATCC 367 / BCRC 12310 / CIP 105137 / JCM 1170 / LMG 11437 / NCIMB 947 / NCTC 947) (Lactobacillus brevis): thiE, Thiamine-phosphate synthase (Q03NS1; by sequence model)
- Limosilactobacillus fermentum (strain NBRC 3956 / LMG 18251) (Lactobacillus fermentum): thiE, Thiamine-phosphate synthase (B2GBV5; by sequence model)
- Limosilactobacillus reuteri (strain DSM 20016) (Lactobacillus reuteri): thiE, Thiamine-phosphate synthase (A5VKA1; by sequence model)
- Limosilactobacillus reuteri subsp. reuteri (strain JCM 1112) (Lactobacillus reuteri): thiE, Thiamine-phosphate synthase (B2G7Q4; by sequence model)
- Listeria innocua serovar 6a (strain ATCC BAA-680 / CLIP 11262): thiE, Thiamine-phosphate synthase (Q92EW5; by sequence model)
- Listeria monocytogenes serotype 4a (strain HCC23): thiE, Thiamine-phosphate synthase (B8DET0; by sequence model)
- Listeria monocytogenes serotype 4b (strain CLIP80459): thiE, Thiamine-phosphate synthase (C1KZ34; by sequence model)
- Listeria monocytogenes serotype 4b (strain F2365): thiE, Thiamine-phosphate synthase (Q723Y9; by sequence model)
- Listeria monocytogenes serovar 1/2a (strain ATCC BAA-679 / EGD-e): thiE, Thiamine-phosphate synthase (Q8YA44; by sequence model)
- Listeria welshimeri serovar 6b (strain ATCC 35897 / DSM 20650 / CCUG 15529 / CIP 8149 / NCTC 11857 / SLCC 5334 / V8): thiE, Thiamine-phosphate synthase (A0AFC5; by sequence model)
- Lysinibacillus sphaericus (strain C3-41): thiE, Thiamine-phosphate synthase (B1HX34; by sequence model)
- Mannheimia succiniciproducens (strain KCTC 0769BP / MBEL55E): thiE, Thiamine-phosphate synthase (Q65US7; by sequence model)
- Marinobacter nauticus (strain ATCC 700491 / DSM 11845 / VT8) (Marinobacter aquaeolei): thiE, Thiamine-phosphate synthase (A1TYG6; by sequence model)
